# PRPF40A
Organism: Homo sapiens

Complexes listed under this subunit:
1. PRPF40A, SF1 [PDB; PDB:8pxx]
2. polarisome complex: PRPF40A, KLC1, COA8, GIT1 [Compleat; PMID 9632790]